Pathway figure: Super-enhancer-driven lncRNA-DAW promotes liver cancer cell proliferation through activation of Wnt/Beta-catenin pathway
Paper: Super-enhancer-driven lncRNA-DAW promotes liver cancer cell proliferation through activation of Wnt/β-catenin pathway. Weicheng Liang, et al. Mol Ther Nucleic Acids. 2021 Dec 3;26:1351-1363. PMC8608597, AF1

Caption: Figure
